Lysine degradation

ModelSEED model template for microbial. Each reaction is followed by the functional roles that bring it into a model.

H2O + NADP + Lysopine <=> NADPH + Pyruvate + L-Lysine + H+ (rxn00314; conditional)
H2O + O2 + L-Lysine <=> NH3 + H2O2 + 2-Oxo-6-aminocaproate (rxn00310; conditional)
  requires: L-lysine oxidase (EC 1.4.3.14)
2-Oxo-6-aminocaproate => H2O + H+ + delta1-Piperideine-2-carboxylate (rxn02916; spontaneous)
NAD + L-Pipecolate <=> NADH + 2 H+ + delta1-Piperideine-2-carboxylate (rxn01578; conditional)
  requires: Delta 1-piperideine-2-carboxylate reductase (EC 1.5.1.21) OR pyrroline-2-carboxylate reductase (EC 1.5.1.1)
NADP + L-Pipecolate <=> NADPH + 2 H+ + delta1-Piperideine-2-carboxylate (rxn01579; conditional)
  requires: Delta 1-piperideine-2-carboxylate reductase (EC 1.5.1.21) OR pyrroline-2-carboxylate reductase (EC 1.5.1.1)
H2O + NAD + Saccharopine <=> NADH + 2-Oxoglutarate + L-Lysine + H+ (rxn00510; conditional)
  requires: Saccharopine dehydrogenase [NAD+, L-lysine-forming] (EC 1.5.1.7)
NADPH + O2 + L-Lysine <=> H2O + NADP + N6-Hydroxy-L-lysine (rxn00311; conditional)
Acetyl-CoA + N6-Hydroxy-L-lysine <=> CoA + N6-Acetyl-N6-hydroxylysine (rxn02266; conditional)
H2O + NADP + Saccharopine <=> NADPH + 2-Oxoglutarate + L-Lysine + H+ (rxn00511; conditional)
  requires: Lysine ketoglutarate reductase (EC 1.5.1.8) (LOR) (LKR)
O2 + L-Lysine => H2O + CO2 + 5-Aminopentanamide (rxn00312; conditional)
  requires: Lysine 2-monooxygenase (EC 1.13.12.2)
H2O + 5-Aminopentanamide => NH3 + 5-Aminopentanoate (rxn01630; conditional)
  requires: 5-aminopentanamidase (EC 3.5.1.30)
2-Oxoglutarate + 5-Aminopentanoate <=> L-Glutamate + 5-Oxopentanoate (rxn01631; conditional)
H2O + NAD + 5-Oxopentanoate => NADH + 2 H+ + Glutarate (rxn01729; conditional)
  requires: Glutarate-semialdehyde dehydrogenase (EC 1.2.1.20)
ATP + CoA + Glutarate <=> ADP + Phosphate + Glutaryl-CoA (rxn01730; conditional)
  requires: glutarate---CoA ligase (EC 6.2.1.6)
NAD + (S)-3-Hydroxybutyryl-CoA <=> NADH + H+ + Acetoacetyl-CoA (rxn01451; conditional)
  requires: (Enoyl-CoA hydratase [isoleucine degradation] (EC 4.2.1.17) AND 3-hydroxyacyl-CoA dehydrogenase (EC 1.1.1.35)) OR 3-hydroxyacyl-CoA dehydrogenase (EC 1.1.1.35)
Butyryl-CoA + Acetoacetate <=> Butyrate + Acetoacetyl-CoA (rxn00994; conditional)
  requires: Butyrate-acetoacetate CoA-transferase subunit A (EC 2.8.3.9) OR Butyrate-acetoacetate CoA-transferase subunit B (EC 2.8.3.9)
H2O + NAD + Saccharopine <=> NADH + L-Glutamate + H+ + Allysine (rxn01662; conditional)
  requires: Saccharopine dehydrogenase (EC 1.5.1.9) OR saccharopine dehydrogenase (NAD+, L-glutamate-forming) (EC 1.5.1.9)
H2O + NAD + Allysine => NADH + 2 H+ + L-2-Aminoadipate (rxn02226; conditional)
  requires: L-aminoadipate-semialdehyde dehydrogenase small subunit (EC 1.2.1.31) OR L-aminoadipate-semialdehyde dehydrogenase large subunit (EC 1.2.1.31) OR L-aminoadipate-semialdehyde dehydrogenase (EC 1.2.1.31)
2-Oxoglutarate + L-2-Aminoadipate <=> L-Glutamate + 2-Oxoadipate (rxn01423; conditional)
  requires: Alpha-aminoadipate aminotransferase (EC 2.6.1.39)
H2O + NADP + Saccharopine <=> NADPH + L-Glutamate + H+ + Allysine (rxn01663; conditional)
  requires: Saccharopine dehydrogenase [NADP , L-glutamate-forming] (EC 1.5.1.10) OR saccharopine dehydrogenase (NADP+, L-glutamate-forming) (EC 1.5.1.10)
H2O + NADP + Allysine => NADPH + 2 H+ + L-2-Aminoadipate (rxn02227; conditional)
  requires: L-aminoadipate-semialdehyde dehydrogenase small subunit (EC 1.2.1.31) OR L-aminoadipate-semialdehyde dehydrogenase large subunit (EC 1.2.1.31) OR L-aminoadipate-semialdehyde dehydrogenase (EC 1.2.1.31)
L-3-Aminobutyryl-CoA <=> NH3 + Crotonyl-CoA (rxn02170; conditional)
NADH + H+ + Crotonyl-CoA => NAD + Butyryl-CoA (rxn00868; conditional)
  requires: Acyl-CoA dehydrogenase, short-chain specific (EC 1.3.99.2) OR Butyryl-CoA dehydrogenase (EC 1.3.99.2)
H2O + NAD + 4-Trimethylammoniobutanal <=> NADH + 2 H+ + gamma-butyrobetaine (rxn02350; conditional)
O2 + 2-Oxoglutarate + gamma-butyrobetaine <=> CO2 + Succinate + Carnitine (rxn01727; conditional)
Glycine + 4-Trimethylammoniobutanal <=> 3-Hydroxy-N6,N6,N6-trimethyl-L-lysine (rxn02351; conditional)
GTP + 5-Hydroxylysine <=> GDP + 5-Phosphonooxy-L-lysine (rxn02422; conditional)
UDP-galactose + 5-Hydroxylysine <=> UDP + H+ + Procollagen 5-(D-galactosyl)-L-lysine (rxn02423; conditional)
S-Adenosyl-L-methionine + Protein lysine <=> S-Adenosyl-homocysteine + H+ + Protein N6-methyl-L-lysine (rxn06515; conditional)
S-Adenosyl-L-methionine + Protein N6-methyl-L-lysine <=> S-Adenosyl-homocysteine + H+ + Protein N6,N6-dimethyl-L-lysine (rxn06804; conditional)
S-Adenosyl-L-methionine + Protein N6,N6-dimethyl-L-lysine <=> S-Adenosyl-homocysteine + H+ + Protein N6,N6,N6-trimethyl-L-lysine (rxn06805; conditional)
Acetyl-CoA + L-Lysine <=> CoA + H+ + N6-Acetyl-L-lysine (rxn00316; conditional)
H2O + N6-Acetyl-L-lysine <=> Acetate + L-Lysine (rxn00318; conditional)
L-Lysine <=> D-Lysine (rxn00320; conditional)
  requires: arginine racemase (EC 5.1.1.9)
D-Lysine <=> 2,5-Diaminohexanoate (rxn02045; conditional)
H2O + NAD + 2,5-Diaminohexanoate <=> NADH + NH3 + H+ + 2-Amino-5-oxohexanoate (rxn03204; conditional)
H2O + NADP + 2,5-Diaminohexanoate <=> NADPH + NH3 + H+ + 2-Amino-5-oxohexanoate (rxn03205; conditional)
L-Lysine <=> L-beta-Lysine (rxn00321; conditional)
  requires: Lysine 2,3-aminomutase (EC 5.4.3.2)
L-beta-Lysine <=> (3S,5S)-3,5-Diaminocaproate (rxn02344; conditional)
  requires: L-beta-lysine 5,6-aminomutase beta subunit (EC 5.4.3.3) OR L-beta-lysine 5,6-aminomutase alpha subunit (EC 5.4.3.3)
H2O + NAD + (3S,5S)-3,5-Diaminocaproate <=> NADH + NH3 + H+ + (S)-5-Amino-3-oxohexanoate (rxn02403; conditional)
L-Lysine + H+ => CO2 + Cadaverine (rxn00322; conditional)
  requires: Arginine decarboxylase (EC 4.1.1.19) OR Lysine decarboxylase, inducible (EC 4.1.1.18) OR Lysine decarboxylase 2, constitutive (EC 4.1.1.18)
L-Lysine + Acetylphosphate <=> Phosphate + H+ + N6-Acetyl-L-lysine (rxn01186; conditional)
2-Oxoglutarate + N6-Acetyl-L-lysine <=> L-Glutamate + 2-Oxo-6-acetamidocaproate (rxn02830; conditional)
  requires: N6-acetyl-beta-lysine transaminase (EC 2.6.1.65)
NADH + CO2 + H+ + 5-Acetamidopentanoate <=> H2O + NAD + 2-Oxo-6-acetamidocaproate (rxn02893; gapfilling)
H2O + 5-Acetamidopentanoate <=> Acetate + 5-Aminopentanoate (rxn01632; conditional)
H2O + 2-Oxo-6-acetamidocaproate <=> Acetate + 2-Oxo-6-aminocaproate (rxn02915; conditional)
O2 + L-Pipecolate => H2O2 + H+ + delta1-Piperideine-6-L-carboxylate (rxn01580; conditional)
  requires: L-pipecolate oxidase (1.5.3.7)
FAD + L-Pipecolate <=> H+ + delta1-Piperideine-6-L-carboxylate + FADH2 (rxn01581; conditional)
  requires: L-pipecolate dehydrogenase (EC 1.5.99.3)
O2 + 2-Oxoglutarate + N6,N6,N6-Trimethyl-L-lysine <=> CO2 + Succinate + 3-Hydroxy-N6,N6,N6-trimethyl-L-lysine (rxn02469; conditional)
  requires: trimethyllysine dioxygenase (EC 1.14.11.8)
D-Lysine + 2-Oxo acid <=> 2-Oxo-6-aminocaproate + D-Amino acid (rxn11968; conditional)
  requires: D-amino-acid transaminase (EC 2.6.1.21)
NADPH + H+ + Crotonyl-CoA => NADP + Butyryl-CoA (rxn16586; conditional)